ACSL6, acyl-CoA synthetase long-chain family member 6 (Homo sapiens)

Lipid-related gene in the LIPID MAPS Proteome Database (LMP001121). Gene ID 23305. UniProt Q9UKU0.

Synonyms: ACS2; FACL6; LACS 6; LACS2; LACS5
Map Location: 5q31.1
EC Number: 6.2.1.3
Summary: The protein encoded by this gene catalyzes the formation of acyl-CoA from fatty acids, ATP, and CoA, using magnesium as a cofactor. The encoded protein plays a major role in fatty acid metabolism in the brain. Translocations with the ETV6 gene are causes of myelodysplastic syndrome with basophilia, acute myelogenous leukemia with eosinophilia, and acute eosinophilic leukemia. Several transcript variants encoding different isoforms have been found for this gene.[provided by RefSeq, Apr 2011]
Catalytic Activity: ATP + a long-chain fatty acid + CoA = AMP + diphosphate + an acyl-CoA.
Cofactor: Name=Mg(2+); Xref=ChEBI
Disease: Note=A chromosomal aberration involving ACSL6 may be a cause of acute eosinophilic leukemia (AEL). Translocation t(5;12)(q31;p13) with ETV6.
Disease: Note=A chromosomal aberration involving ACSL6 may be a cause of acute myelogenous leukemia with eosinophilia. Translocation t(5;12)(q31;p13) with ETV6.
Disease: Note=A chromosomal aberration involving ACSL6 may be a cause of myelodysplastic syndrome with basophilia. Translocation t(5;12)(q31;p13) with ETV6.
Function: Activation of long-chain fatty acids for both synthesis of cellular lipids, and degradation via beta-oxidation. Plays an important role in fatty acid metabolism in brain and the acyl-CoAs produced may be utilized exclusively for the synthesis of the brain lipid.
Similarity: Belongs to the ATP-dependent AMP-binding enzyme family.
Subcellular Location: Mitochondrion outer membrane ; Single-pass type III membrane protein . Peroxisome membrane ; Single-pass type III membrane protein {ECO
Tissue Specificity: Expressed predominantly in erythrocyte precursors, in particular in reticulocytes, fetal blood cells derived from fetal liver, hemopoietic stem cells from cord blood, bone marrow and brain.
KEGG pathways: Adipocytokine signaling pathway; PPAR signaling pathway; Peroxisome
BioCyc pathways: fatty acid alpha-oxidation II
GO function: ATP binding (IEA); enzyme binding (IPI); long-chain fatty acid-CoA ligase activity (IDA); protein homodimerization activity (IDA)
GO process: acyl-CoA metabolic process (NAS); cellular lipid metabolic process (TAS); cellular response to insulin stimulus (IEA); fatty acid transport (IEA); long-chain fatty acid metabolic process (IDA); long-chain fatty-acyl-CoA biosynthetic process (TAS); neuroblast proliferation (IEA); neuron development (IEA); phospholipid biosynthetic process (IEA); positive regulation of neuron projection development (IEA); positive regulation of plasma membrane long-chain fatty acid transport (IEA); positive regulation of triglyceride biosynthetic process (IEA); response to gravity (IEA); response to hypoxia (IEA); response to nutrient (IEA); response to steroid hormone (IEA); small molecule metabolic process (TAS); triglyceride biosynthetic process (TAS)
GO component: endoplasmic reticulum membrane (TAS); integral component of membrane (IEA); membrane (IDA); mitochondrial outer membrane (IEA); nucleus (IEA); peroxisome (IEA); plasma membrane (NAS)
Domains: AMP-binding, conserved site; AMP-dependent synthetase/ligase